# TFIIF
Type: complex
Organism: Homo sapiens
Identifier: SIGNOR-C394
Members: GTF2F2, GTF2F1

Targets:
- TFIIF (complex) up-regulates the activity of RNA Polymerase II (complex) by relocalization. PMID 18218714